Pathway figure: MicroRNA targetome suggests aberrant upregulation of cell cycle regulators in AD brains
Paper: Molecular network analysis of human microRNA targetome: from cancers to Alzheimer’s disease. Jun-ichi Satoh. BioData Min. 2012;5:17-17. PMC3492042, F3
Possible Homo sapiens genes, matched automatically to the figure's text: ATR, MYT1, CDC25A, WEE1
Possible Mus musculus genes, matched automatically to the figure's text: Atr, Myt1, Cdc25a, Wee1

Caption: MicroRNA targetome suggests aberrant upregulation of cell cycle regulators in AD brains. The targets for the set of miRNAs downregulated in AD brains were identified by searching them on the miRTarBase []. The expression of targets in the human brain was verified by searching them on UniGene. Overall, 852 theoretically upregulated target genes for the set of miRNAs downregulated in AD brains were imported into the Core Analysis tool of IPA. The canonical pathway defined by “Cyclins and Cell Cycle Regulation” showing a significant relationship with the targetome (p = 2.18E-19) is shown. The red nodes represent cell cycle regulators theoretically upregulated in AD brains.
